L-glutamate biosynthesis IV (MetaCyc pathway; reactions matched in BKMS-react)

1. 2 L-glutamate + NAD+ = L-glutamine + 2-oxoglutarate + NADH + H+
   enzyme: glutamate synthase (NADPH) (EC 1.4.1.13) [Escherichia coli K-12 gltB, gltD; Bacillus subtilis subsp. subtilis str. 168 gltA, gltB]; glutamate synthase (NADH) (EC 1.4.1.14) [Saccharomyces cerevisiae S288C GLT1; Arabidopsis thaliana GLT1]
   note: natural substrates
   ids: KEGG R00093; MetaCyc GLUTAMATE-SYNTHASE-NADH-RXN; SABIO-RK 675; BRENDA BR36862
Gene names in square brackets are Swiss-Prot proteins with that EC number.